trpa1a (ZFIN:ZDB-GENE-050105-6)
Organism: Danio rerio
Type: Gene Ontology causal activity model

Annotated activities:
- trpa1a has intracellularly gated calcium channel activity [direct assay: PMID 27874100]
- trpa1a has ligand-gated monoatomic ion channel activity [direct assay: PMID 18829968]
- trpa1a has mechanosensitive monoatomic ion channel activity [mutant phenotype: PMID 15483558]
- trpa1a acts causally upstream of or within not response to fatty acid [direct assay: PMID 22723860]
- trpa1a acts causally upstream of or within detection of mechanical stimulus involved in sensory perception [mutant phenotype: PMID 15483558]
- trpa1a acts causally upstream of or within not detection of mechanical stimulus involved in sensory perception [genetic interaction: PMID 18829968]
- trpa1a acts causally upstream of or within detection of chemical stimulus [direct assay: PMID 18829968]
- trpa1a acts causally upstream of or within not detection of temperature stimulus involved in thermoception [genetic interaction: PMID 18829968]
- trpa1a acts causally upstream of or within monoatomic ion transmembrane transport [direct assay: PMID 18829968]
Other statements:
- trpa1a (located in membrane) [sequence similarity: PMID 15483558]